Signed signalling graph, receptors to effectors. Organism: Homo sapiens.

- PRKCA (any of PRKCA, PRKCB, PRKCD, PRKCE, PRKCG, PRKCH, PRKCQ) activates (+) IGSF5 IGSF5; TJP1 EPB41; TJP1 ACTB CTTN; TJP1 YBX3 CDK4; TJP1 CGN; TJP1 CTNNB1 CTNNA1; TJP1 ACTN4; TJP1 SHROOM1; OCLN TJP3 TJP1; IGSF5 MAGI1; IGSF5 TJP1 MLLT4; IGSF5 MPDZ; CLDN24 TJP1 TJP2
- ZAK activates (+) TJP1 EPB41; TJP1 ACTB CTTN; TJP1 YBX3 CDK4; TJP1 CGN; TJP1 CTNNB1 CTNNA1; TJP1 ACTN4; TJP1 SHROOM1; OCLN TJP3 TJP1; IGSF5 TJP1 MLLT4; CLDN24 TJP1 TJP2
- CLDN24 TJP1 TJP2 (any of CLDN24, CLDN16, CLDN4, CLDN3, CLDN7, CLDN23, CLDN19, CLDN14, CLDN15, CLDN17, CLDN20, CLDN11, CLDN18, CLDN22, CLDN25, CLDN5, CLDN10, CLDN8, CLDN6, CLDN2, CLDN1, CLDN9, TJP1, TJP2) activates (+) Ion transport / Vision / Host-virus interaction
- TJP1 SHROOM1 (any of TJP1, SHROOM1, SHROOM2, SHROOM4, SHROOM3) activates (+) Cell shape
- TJP1 ACTN4 (any of TJP1, ACTN4, ACTN1, ACTN2, ACTN3) activates (+) Protein transport
- TJP1 CTNNB1 CTNNA1 (any of TJP1, CTNNB1, CTNNA1, CTNNA2, CTNNA3) activates (+) Cell adhesion
- TJP1 YBX3 CDK4 activates (+) Transcription regulation / Cell division
- TJP1 EPB41 (any of TJP1, EPB41, EPB41L1, EPB41L2, EPB41L3) activates (+) Apoptosis
- PRKCA (any of PRKCA, PRKCD, PRKCE, PRKCH, PRKCQ) activates (+) TJP1 ACTB CTTN; EPB41 TJP2 ACTB; CTNNA1 ACTB ACTN4; ACTB MYL12B; ACTB MLLT4; ACTB TJP3; ACTB SHROOM1; RHOA
- RHOA activates (+) ACTB MYL12B; MYL12B CGN
- MYL12B CGN (any of MYL12B, MYL9, MYL12A, MYH15, MYL11, MYH1, MYH2, MYH3, MYH4, MYH6, MYH7, MYH8, MYH9, MYH10, MYH11, MYL2, MYL5, MYH7B, MYL7, MYH14, MYH13, MYL10, CGN) activates (+) Cell shape
- ACTB MYL12B (any of ACTB, ACTG1, MYL12B, MYL9, MYL12A, MYH15, MYL11, MYH1, MYH2, MYH3, MYH4, MYH6, MYH7, MYH8, MYH9, MYH10, MYH11, MYL2, MYL5, MYH7B, MYL7, MYH14, MYH13, MYL10) activates (+) Cell shape
- ACTB SHROOM1 (any of ACTB, ACTG1, SHROOM1, SHROOM2, SHROOM4, SHROOM3) activates (+) Cell shape
- CTNNA1 ACTB ACTN4 (any of CTNNA1, CTNNA2, CTNNA3, ACTB, ACTG1, ACTN4, ACTN1, ACTN2, ACTN3) activates (+) Cell adhesion / Protein transport
- EPB41 TJP2 ACTB (any of EPB41, EPB41L1, EPB41L2, EPB41L3, TJP2, ACTB, ACTG1) activates (+) Apoptosis
- TJP1 ACTB CTTN (any of TJP1, ACTB, ACTG1, CTTN, HCLS1) activates (+) Endocytosis
- PPP2CA (any of PPP2CA, PPP2CB, PPP2R1A, PPP2R1B) inhibits (-) IGSF5 IGSF5; IGSF5 MAGI1; IGSF5 TJP1 MLLT4; IGSF5 MPDZ
- CSNK2A1 (any of CSNK2A1, CSNK2A2, CSNK2B, CSNK2A3) activates (+) OCLN TJP3 TJP1; OCLN TJP2; OCLN OCLN
- RRAS2 (any of RRAS2, MRAS, HRAS, KRAS, NRAS, RRAS) activates (+) ACTB MLLT4; IGSF5 TJP1 MLLT4
- ACTB MLLT4 (any of ACTB, ACTG1, AFDN) activates (+) Cell adhesion
- CDC42 activates (+) PARD6A PRKCI; PARD6A MPP5
- PARD6A MPP5 (any of PARD6A, PARD6G, PARD6B, PALS1) activates (+) Cell division
- PPP2CA (any of PPP2CA, PPP2CB, PPP2R1A, PPP2R1B, PPP2R2A, PPP2R2B, PPP2R2C, PPP2R2D) inhibits (-) PARD6A PRKCI
- PARD6A PRKCI (any of PARD6A, PARD6G, PARD6B, PRKCI, PRKCZ) activates (+) LLGL2; PARD3
- PARD3 activates (+) IGSF5 IGSF5; IGSF5 MAGI1; IGSF5 TJP1 MLLT4; IGSF5 MPDZ
- IGSF5 MPDZ (any of IGSF5, F11R, JAM2, JAM3, MPDZ) activates (+) Host-virus interaction / Cell adhesion
- IGSF5 TJP1 MLLT4 (any of IGSF5, F11R, JAM2, JAM3, TJP1, AFDN) activates (+) Host-virus interaction / Cell adhesion
- IGSF5 MAGI1 (any of IGSF5, F11R, JAM2, JAM3, MAGI1) activates (+) Host-virus interaction / Cell adhesion
- IGSF5 IGSF5 (any of IGSF5, F11R, JAM2, JAM3, IGSF5, F11R, JAM2, JAM3) activates (+) Host-virus interaction / Cell adhesion
- LLGL2 (any of LLGL2, LLGL1) activates (+) Cell division / Exocytosis
- ACTN4 MAGI3 (any of ACTN4, ACTN1, ACTN2, ACTN3, MAGI3, MAGI2) activates (+) PTEN
- PTEN inhibits (-) AKT3
- AKT3 (any of AKT3, AKT1, AKT2) activates (+) Glycogen biosynthesis

Genes (121): ACTB, ACTG1, ACTN1, ACTN2, ACTN3, ACTN4, AFDN, AKT1, AKT2, AKT3, CDC42, CDK4, CGN, CLDN1, CLDN10, CLDN11, CLDN14, CLDN15, CLDN16, CLDN17, CLDN18, CLDN19, CLDN2, CLDN20, CLDN22, CLDN23, CLDN24, CLDN25, CLDN3, CLDN4, CLDN5, CLDN6, CLDN7, CLDN8, CLDN9, CSNK2A1, CSNK2A2, CSNK2A3, CSNK2B, CTNNA1, CTNNA2, CTNNA3, CTNNB1, CTTN, EPB41, EPB41L1, EPB41L2, EPB41L3, F11R, HCLS1, HRAS, IGSF5, JAM2, JAM3, KRAS, LLGL1, LLGL2, MAGI1, MAGI2, MAGI3, MAP3K20, MPDZ, MRAS, MYH1, MYH10, MYH11, MYH13, MYH14, MYH15, MYH2, MYH3, MYH4, MYH6, MYH7, MYH7B, MYH8, MYH9, MYL10, MYL11, MYL12A, MYL12B, MYL2, MYL5, MYL7, MYL9, NRAS, OCLN, PALS1, PARD3, PARD6A, PARD6B, PARD6G, PPP2CA, PPP2CB, PPP2R1A, PPP2R1B, PPP2R2A, PPP2R2B, PPP2R2C, PPP2R2D, PRKCA, PRKCB, PRKCD, PRKCE, PRKCG, PRKCH, PRKCI, PRKCQ, PRKCZ, PTEN, RHOA, RRAS, RRAS2, SHROOM1, SHROOM2, SHROOM3, SHROOM4, TJP1, TJP2, TJP3, YBX3

Pathway: Tight junction